Possible Homo sapiens genes, matched automatically to the figure's text: TLR6, TLR4, DICER1, TLR2, TNFRSF10B, TLR10, TLR8, TLR7, TLR3, TLR1, TLR5, TLR9

Caption: (A) Cellular processes dependent on RNAi machinery. In organisms with a functional RNAi pathway, it plays a central role in the destruction of invading viral RNA, the elimination of transcripts from transposons, and the regulation of the expression of endogenous genes by small RNAs generated within the cell. (B) Viral pressure as a selective force for the loss of RNAi in fungi and parasites. The presence of dsRNA killer viruses in several RNAi-deficient fungi confers a selective advantage to these species over those with RNAi functional pathways (left). In Leishmania RNAi-deficient strains, the presence of dsRNA viruses (LRV) modifies the course of the infection, provoking an enhanced inflammatory response that results in a higher parasite burden (right). (+): functional RNAi pathways, (−): absence of RNAi pathways.
Paper: Loss and Retention of RNA Interference in Fungi and Parasites. Francisco E. Nicolás, et al. PLoS Pathog. 2013 Jan;9(1):e1003089. PMC3554617, Figure 1
Pathway figure: Loss and Retention of RNA Interference in Fungi and Parasites
